Relevance of a Novel Circuit-Level Model of Episodic Memories to Alzheimer’s Disease
Relevance of a Novel Circuit-Level Model of Episodic Memories to Alzheimer’s Disease. Krisztián A. Kovács. Int J Mol Sci. 2022 Jan;23(1):462. PMC8745479, F2

Molecular, cellular, and network mechanisms of encoding new associations. The entities to be linked together in an episodic memory trace have previously encoded representations in the central nervous system that are relayed to the hippocampus by the ring attractors located in the EPISODE modules of the entorhinal cortex. Namely, entities A, B, C, and D are respectively represented by their own A, B, C, and D ring attractors which are activated by relevant sensory input, integrated input derived from multimodal external information, or internally generated input arriving actually to the entorhinal cortex. Axons from neurons (depicted in green, labeled as “FAN” cells) constituting the ring attractors reach the hippocampus via the perforant pathway. When encoding new episodic memories, new associations require newborn dentate granule cells (depicted as “GC”) that are of the right receptive age to form new synapses (indicated as red dots) with such axons. Reelin (see ) is indispensable for the newborn cells to become postsynaptic cells in this circuit and is provided by the output cells (fan cells or stellate cells) of the EPISODE module. New associations are stored at the level of the granule cells since these neurons establish contacts with a unique set (in the depicted example: A, B, C, and D) of EPISODE modules. For details, the reader is referred to Reference [].
